Pathway figure: CD36 in Type 2 Diabetes Mellitus: Beta-Cell Dysfunction and Beyond
Paper: The Role of CD36 in Type 2 Diabetes Mellitus: β-Cell Dysfunction and Beyond. Jun Sung Moon, et al. Diabetes Metab J. 2020 Apr;44(2):222-233. PMC7188969, Fig. 2
Candidate Homo sapiens genes, from OCR of the figure and alias matching: CD36, SRC, NLRP3, TXNIP

Caption: . Cluster determinant 36 (CD36)-induced signal transduction and damage in pancreatic β-cells, and its mechanisms. Binding of a variety of ligands to CD36 on the plasma membrane initiates the assembly of a redoxosome (Src-Rac1-nicotinamide adenine dinucleotide phosphate [NADPH] oxidase) complex. Redoxosome activation induces c-Jun N-terminal kinases (JNK) activation, thereby leading to p66Shc mediated mitochondrial peroxiredoxin-3 oxidation via thioredoxin-2 downregulation. Moreover, this complex activates nuclear factor κB (NF-κB) which in turn contributes to the impaired mitochondrial defense leads to pancreatic β-cell failure. Besides future studies are warranted to examine the relationship between CD36 and nucleotide-binding domain leucine-rich repeat (NLR) and pyrin domain containing protein 3 (NLRP3) inflammasome activation in the pancreatic β-cell dysfunction and failure. Activation of CD36 signaling by oxidized low-density lipoprotein (OX-LDL) initiates the activation of the signalosome complex and inflammatory programs such as the production of reactive oxygen species (ROS) and p66Shc contribute to the pathogenic pathway that links to β-cell dysfunction and failure. GTP, guanosine triphosphate; NOX, nicotinamide adenine dinucleotide phosphate (NADPH) oxidase; TXNIP, thioredoxin-interacting protein.
